Curated chemical-gene interactions, Comparative Toxicogenomics Database
Organism: Rattus norvegicus

Interactions in context:
- the compound inhibits the reaction [ADCYAP1 protein results in increased secretion of Histamine] (PMID 11164953)
- the compound inhibits the reaction [GAST protein results in increased secretion of Histamine] (PMID 11164953)

Compound: Galanin (MeSH D019004)
